MNXR184655: reaction in the MetaNetX namespace

Reaction: heptadecane + CO2 + Flavin + H2O = octadecanal + Reduced flavin + O2
Not balanced or not checked.

The same reaction in each source database:
- ModelSEED rxn42515: O2 + Octadecanal + Reduced flavin = H2O + CO2 + H+ + Heptadecane + Flavin
